glycerol dehydratase medium subunit
KEGG ortholog K06121
Symbol: dhbC
EC: 4.2.1.30

Reactions catalysed
  Glycerol <=> 3-Hydroxypropanal + H2O (R01047)

Pathways
  Glycerolipid metabolism (map00561)

Functional classification
  Enzymes > 4. Lyases > 4.2  Carbon-oxygen lyases > 4.2.1  Hydro-lyases > 4.2.1.30  glycerol dehydratase

Cross-references
  GO: 0046405

References
  Seyfried M et al. Cloning, sequencing, and overexpression of the genes encoding coenzyme B12-dependent glycerol dehydratase of Citrobacter freundii. J Bacteriol 178:5793-6 (1996) PMID:8824629
  Tobimatsu T et al. Low-solubility glycerol dehydratase, a chimeric enzyme of coenzyme B12 -dependent glycerol and diol dehydratases. Arch Microbiol 191:199-206 (2009) doi:10.1007/s00203-008-0443-x
